Regulated entity: PCM1
Type: protein
Organism: Homo sapiens
Identifier: Q15154
Protein name: Pericentriolar material 1 protein

Curated causal relations that act on it:
1. PLK4 (Serine/threonine-protein kinase PLK4) up-regulates the activity of PCM1 by phosphorylation at Ser372 (RRQAESLsLTREVSQ).
  Evidence (PMID 26755742; Homo sapiens): Plk4‐mediated phosphorylation of PCM1 at S372 is critical for the proper localisation of centriolar satellites, its dimer formation and interaction with other satellite components Therefore, Plk4 is responsible for PCM1 phosphorylation at S372.
2. MIB1 (E3 ubiquitin-protein ligase MIB1) down-regulates PCM1 by ubiquitination.
  Evidence (PMID 24121310; Homo sapiens, U2-OS cell): We demonstrate that the E3 ubiquitin ligase MIB1 is a new component of centriolar satellites, which interacts with and ubiquitylates AZI1 and PCM1 and suppresses primary cilium formation.